4-hydroxyphenylheptadecanoyl-PKS15 (cpd36840) in ModelSEED biochemistry

formula C37H62N3O10PR2S, charge 0; SMILES *[NH2+][C@@H](COP(=O)([O-])OCC(C)(C)[C@@H](O)C(=O)NCCC(=O)NCCSC(=O)CCCCCCCCCCCCCCCCc1ccc(O)cc1)C(*)=O

Synonyms: 17-(4-hydroxyphenyl)heptadecanoyl-[PKS15/1]

MetaCyc 4-hydroxyphenylheptadecanoyl-PKS15

Formed in:
- 16 NADPH + 24 H+ + 8 Malonyl-CoA + 4-Hydroxybenzoyl-pks15 <=> 8 H2O + 16 NADP + 8 CoA + 8 CO2 + 4-hydroxyphenylheptadecanoyl-PKS15 (rxn43661)
Consumed in:
- H2O + 4-hydroxyphenylheptadecanoyl-PKS15 <=> H+ + ACP + 17-(4-hydroxyphenyl)heptadecanoate (rxn46834)